Operon: dtpB
Organism: Escherichia coli K-12 MG1655
Source: RegulonDB 14.5
Location: 3640862-3642331, forward strand
Promoter sequences: the transcription start is the capital letter

Genes in order:
1. dtpB (b3496): dipeptide/tripeptide:H+ symporter DtpB

Transcription units:
- dtpB; activated by ppGpp. Weak evidence.
